SPS2 (SGD:S000002930)
Organism: Saccharomyces cerevisiae S288C
Type: Gene Ontology causal activity model

Annotated activities:
- SPS2 has no recorded molecular function [no data found: GO_REF:0000015]
- SPS2 acts in ascospore wall assembly [mutant phenotype: PMID 15590821]
Other statements:
- SPS2 (located in fungal-type cell wall) [direct assay: PMID 10383953]
- SPS2 (located in plasma membrane) [high throughput direct assay: PMID 16622836]